# Ointment, hydrophilic (USP)
KEGG drug D05237
Also called: Hydrophilic cream (JP18); Hydrophilic ointment; Hydrophilic ointment (TN)

## Efficacy
  Pharmaceutic aid (ointment base, oil-in-water emulsion)

## Classification
  Therapeutic category of drugs in Japan > 7  Agents not mainly for therapeutic purpose > 71  Dispensing medicines > 712  Ointment bases > 7122  Emulsion bases
  Risk category of Japanese OTC drugs > Third-class OTC drugs > Inorganic and organic chemicals > Hydrophilic ointment
  Drugs listed in the Japanese Pharmacopoeia > Chemicals

## Comment
  Therapeutic category: 7122
  Product: D05237<JP>

## Cross-references
  CAS: 8022-61-5
  PubChem: 17398254
